Key signaling events underlying D-lactate-induced metabolic reprogramming in bFLS
The D-lactate enigma: exploring the inflammatory influence of D-lactate in cattle. Rafael Agustín Burgos, et al. Front Vet Sci. 2024;11(NA). PMC11688252, F2

Key signaling events underlying D-lactate-induced metabolic reprogramming in bFLS. D-lactate enters bovine fibroblast-like synoviocytes (bFLS) through MCT-1 and induces the activation of the PI3K/Akt, p38 MAPK and ERK1/2 MAPK pathways, and the subsequent activation of the transcription factors NF-κB and HIF-1. Through these signaling pathways and transcription factors, D-lactate induces the synthesis and secretion of IL-6, an inflammatory marker characteristic of bovine polysynovitis associated with D-lactic acidosis. Additionally, the local inflammatory response is sustained thanks to the activation of HIF-1, which favors glycolytic metabolism by increasing the expression of GLUT1 (which increases the incorporation of glucose from the extracellular medium), PDK1 (blocking the mitochondrial use of pyruvate through the TCA cycle) and LDHA (ensuring glycolytic flux by favoring the oxidation of pyruvate to lactate). IL-6, interleukin 6; MCT1, monocarboxylate transporter 1; GLUT1, solute carrier family 2 (facilitated glucose transporter) member 1; PI3K, phosphatidyl inositol 3-kinase; Akt, protein kinase B; p38, p38 mitogen-activated protein kinase (MAPK); ERK1/2, extracellular signal-regulated kinase 1/2 MAPK; HIF-1α and HIF-1β, hypoxia inducible factor 1 alpha and beta subunits, respectively; NF-κB, nuclear factor kappa B; LDHA, lactate dehydrogenase A subunit; PDK1, pyruvate dehydrogenase kinase 1; PDH, pyruvate dehydrogenase; TCA, tricarboxylic acid. Figure created with BioRender

Text mining of the figure suggests these Homo sapiens genes: LDHA, HIF1A, PDK1
